Automatic matches of the figure's words to Homo sapiens gene names (unchecked): SRC, ACAN, RHO, CCN2, MMP1, CTNNB1, CS, MTOR, SOX4, TIMP2, VEGFA

Caption: LIPUS regulates chondrocyte function via multiple pathways. LIPUS exerts regulatory effects on chondrocyte proliferation, differentiation, and metabolism through modulation of ion channels and integrin-related FAK/PI3K signaling pathways. Specifically, the activation of ion channels facilitates calcium influx, cytoskeletal regulation, and MEK/ERK pathway activation. Additionally, LIPUS suppresses MMP13 and p38 phosphorylation in healthy chondrocytes by activating the mechanosensitive integrin/FAK pathway and modulating the Ras/MEK/ERK, Rho/ROCK, and FAK/PI3K signaling cascades. In OA chondrocytes, LIPUS may impede chondrocyte proliferation and differentiation by inhibiting p38 phosphorylation. Furthermore, LIPUS modulates the catabolic and inflammatory effects of IL-1β by inhibiting the binding of IL-1β to the IL-1β receptor complex and the downstream NF-κB pathway. Conversely, LIPUS was found to regulate TGF-β/BMP receptors on the chondrocyte membrane, activating the SMADs pathway and influencing the downstream Wnt/β-catenin signaling pathway to exert its biological regulatory functions. Figures created with BioRender.com
Paper: Effectiveness of low-intensity pulsed ultrasound on osteoarthritis: molecular mechanism and tissue engineering. Jing Zhou, et al. Front Med (Lausanne). 2024;11(NA). PMC11061361, F3
Pathway figure: LIPUS regulates chondrocyte function via multiple pathways
